hsa-miR-6502-3p
Mus musculus, miRTarBase

Content: experimentally tested microRNA to target interactions; genes are those of the organism named

Weak evidence from HITS-CLIP聽, PMID 24038734 (1):
- Vma22 (vacuolar ATPase assembly factor VMA22)
